Ortholog: bifunctional N6-L-threonylcarbamoyladenine synthase / protein kinase Bud32
KEGG ortholog K15904
Symbol: kae1-bud32
EC: 2.3.1.234, 2.7.11.1

[Reactions catalysed]
- L-Threonylcarbamoyladenylate + tRNA adenine <=> AMP + N6-L-Threonylcarbamoyladenine in tRNA (R10648)

[Functional classification]
- KEGG Orthology (KO) > Brite Hierarchies > Protein families: metabolism > Protein kinases
- KEGG Orthology (KO) > Brite Hierarchies > Protein families: genetic information processing > Transfer RNA biogenesis
- Enzymes > 2. Transferases > 2.3  Acyltransferases > 2.3.1  Transferring groups other than aminoacyl groups > 2.3.1.234  N6-L-threonylcarbamoyladenine synthase
- Enzymes > 2. Transferases > 2.7  Transferring phosphorus-containing groups > 2.7.11  Protein-serine/threonine kinases > 2.7.11.1  non-specific serine/threonine protein kinase
- Protein kinases > Serine/threonine kinases: Other > Bud32 family
- Transfer RNA biogenesis > Prokaryotic type > tRNA modification factors > KEOPS/EKC complex

[Cross-references]
- COG: COG0533 COG3642
- GO: 0061711

[References]
- Mao DY et al. Atomic structure of the KEOPS complex: an ancient protein kinase-containing molecular machine. Mol Cell 32:259-75 (2008) doi:10.1016/j.molcel.2008.10.002
